Target: GJB1
Organism: Homo sapiens
Identifier: P08034
Protein name: Gap junction beta-1 protein

Regulation collected from pathway and interaction resources:
GJB1 (Gap junction beta-1 protein) acts on GJB1 [Baccin2019, HINT; PMID 12126230, 37647412]
MST1R (Macrophage-stimulating protein receptor) acts on GJB1 [PhosphoSite; PMID 30401746]
PRKACA (cAMP-dependent protein kinase catalytic subunit alpha) acts on GJB1 [HPRD, HPRD-phos, PhosphoPoint, PhosphoSite, SIGNOR, iPTMnet, phosphoELM; PMID 8390988]
PRKCA (Protein kinase C alpha type) activates GJB1 [HPRD, HPRD-phos, PhosphoPoint, PhosphoSite, SIGNOR, iPTMnet, phosphoELM; PMID 8390988]
PRKCB (Protein kinase C beta type) acts on GJB1 [HPRD, NetworKIN, PhosphoSite, phosphoELM; PMID 17570479]
SOX10 (Transcription factor SOX-10) activates GJB1 [SPIKE; PMID 11734543]
SRC (Proto-oncogene tyrosine-protein kinase Src) acts on GJB1 [HPRD, PhosphoPoint; PMID 15782139]
Signalling regulators without a cited paper, each acts on GJB1: EPHA1, EPHB1 [PhosphoSite]; PRKCD, PRKCE, PRKCG, PRKX, PRKY [HPRD, PhosphoSite, phosphoELM]
SOX10 (Transcription factor SOX-10) inhibits (majority of sources) or activates GJB1 [ExTRI, HOCOMOCO, TFactS, TFe, TRRUST, DoRothEA confidence A; PMID 11734543, 15470753, 16494873, 16822525, 21918739]
EGR2 (E3 SUMO-protein ligase EGR2) induces transcription of GJB1 [ExTRI, NTNU.Curated, PAZAR, TRRUST, DoRothEA confidence D; PMID 11493034, 11734543, 12609493, 15470753]
HNF1A (Hepatocyte nuclear factor 1-alpha) induces transcription of GJB1 [ExTRI, GEREDB, NTNU.Curated, TFactS; PMID 10760574, 12413486, 12850269]
BHLHA15 (Class A basic helix-loop-helix protein 15) induces transcription of GJB1 [ExTRI, GEREDB, GOA; PMID 12829745, 15024058]
YY1 (Transcriptional repressor protein YY1) induces transcription of GJB1 [ENCODE-distal, TFactS; PMID 12850269]
Phosphorylation at Ser229 by PRKCA [HPRD, KEA, PhosphoSite, SIGNOR, phosphoELM; PMID 8390988]; PRKCB [HPRD, KEA, PhosphoSite, phosphoELM; PMID 17570479]; PRKCG [HPRD, PhosphoSite, phosphoELM]; PRKCD [HPRD, PhosphoSite, phosphoELM]; PRKCE [HPRD, PhosphoSite, phosphoELM]
Phosphorylation at Ser233 by PRKACA [HPRD, KEA, PhosphoSite, SIGNOR, phosphoELM; PMID 8390988]; PRKCA [HPRD, KEA, PhosphoSite, SIGNOR, phosphoELM; PMID 8390988]; PRKCB [HPRD, PhosphoSite, phosphoELM]; PRKCG [HPRD, PhosphoSite, phosphoELM]; PRKCD [HPRD, PhosphoSite, phosphoELM]; PRKCE [HPRD, PhosphoSite, phosphoELM]; PRKX [HPRD, PhosphoSite, phosphoELM]; PRKY [HPRD, PhosphoSite, phosphoELM]
Phosphorylation at Tyr243 by EPHA1 [PhosphoSite]; MST1R [PhosphoSite]; EPHB1 [PhosphoSite]
Binding partners, no direction known: GJB2 [HINT, HPRD, HuRI, SPIKE; PMID 9592087, 16189514]; OCLN [HPRD, SPIKE; PMID 10581193, 16189514]

Intercellular roles and location: cell surface, cell surface ligand, extracellular, gap junction, intracellular, plasma membrane, transmembrane